Putrescine degradation in Heliotropium indicum (Indian heliotrope)

Class: Amine and polyamine degradation

Member: Copper amine oxidase 2, gene AO2, UniProt A0A8T9EMJ1, EC 1.4.3.21, 1.4.3.22, 1.4.3.10
  a primary methyl amine + O2 + H2O => an aldehyde + H2O2 + NH4(+) [RHEA:16153] PMID:35212762
  putrescine + O2 + H2O => 4-aminobutanal + H2O2 + NH4(+) [RHEA:18273] PMID:35212762
  cadaverine + O2 + H2O => 5-aminopentanal + H2O2 + NH4(+) [RHEA:69132] PMID:35212762
  histamine + O2 + H2O => imidazole-4-acetaldehyde + H2O2 + NH4(+) [RHEA:25625] PMID:35212762
  Cofactors: Cu cation, Zn(2+), L-topaquinone residue, Mn(2+)
  Location: Secreted, extracellular space, apoplast
  Function: Copper amine oxidase (CuAO) that can use putrescine (Put) as substrate, to a lower extent cadaverine and histamine and, with a low efficiency, spermidine (Spd), spermine and homospermidine(Hspd).
  Evidence for the pathway: experimental (PMID:35212762)
